C330018D20Rik (MGI:MGI:1924672)
GO-CAM causal activity model. Organism: Mus musculus.

Annotated activities:
- C330018D20Rik has no recorded molecular function [GO_REF:0000015]
- C330018D20Rik has no recorded biological process [GO_REF:0000015]
Other statements:
- C330018D20Rik (located in mitochondrion) [PMID 18614015]